alpha-D-Gal-(1->6)-alpha-D-Man-(1->2)-alpha-D-Man-(1->3)-alpha-D-GalNAc-PP-Und (cpd47260) in ModelSEED biochemistry

formula C81H133NO27P2, charge -2, mass 1614.88; SMILES CC(=O)N[C@H]1[C@@H](OP(=O)([O-])OP(=O)([O-])OC/C=C(/C)CC/C=C(/C)CC/C=C(/C)CC/C=C(/C)CC/C=C(/C)CC/C=C(/C)CC/C=C(/C)CC/C=C(/C)CC/C=C(\C)CC/C=C(\C)CCC=C(C)C)O[C@H](CO)[C@H](O)[C@@H]1O[C@H]1O[C@H](CO)[C@@H](O)[C@H](O)[C@@H]1O[C@H]1O[C@H](CO[C@H]2O[C@H](CO)[C@H](O)[C@H](O)[C@H]2O)[C@@H](O)[C@H](O)[C@@H]1O; InChIKey AXYQKKJEEOPKEH-PTLFZLSXSA-L

Synonyms: alpha-D-galactopyranosyl-(1->6)-alpha-D-mannopyranosyl-(1->3)-alpha-D-mannopyranosyl-(1->3)-N-acetyl-alpha-D-galactosaminyldiphospho-ditrans,octacis-undecaprenol

MetaCyc CPD-24149

Formed in:
- UDP-D-galactopyranose + alpha-D-Man-(1->2)-alpha-D-Man-(1->3)-alpha-D-GalNAc-PP-Und <=> UDP + H+ + alpha-D-Gal-(1->6)-alpha-D-Man-(1->2)-alpha-D-Man-(1->3)-alpha-D-GalNAc-PP-Und (rxn57194)
Consumed in:
- UDPglucuronate + alpha-D-Gal-(1->6)-alpha-D-Man-(1->2)-alpha-D-Man-(1->3)-alpha-D-GalNAc-PP-Und <=> UDP + H+ + beta-D-GlcA-(1->4)-alpha-D-Gal-(1->6)-alpha-D-Man-(1->2)-alpha-D-Man-(1->3)-alpha-D-GalNAc-PP-Und (rxn59099)